PPM1F
Organism: Homo sapiens
Identifier: P49593
Protein name: Protein phosphatase 1F

Regulation collected from pathway and interaction resources:
- PAK1 (Serine/threonine-protein kinase PAK 1) acts on PPM1F [Adhesome, HPRD, PhosphoPoint; PMID 11864573, 20016286]
- CAMK2A (Calcium/calmodulin-dependent protein kinase type II subunit alpha) acts on PPM1F [HPRD, PhosphoPoint; PMID 15140879]
- AR (Androgen receptor) regulates transcription of PPM1F [HTRIdb; PMID 20610535]
- Binding partners, no direction known: ARHGEF7 [Adhesome, HPRD, Wang; PMID 11864573]; MARS1 [HPRD, SPIKE; PMID 16169070]

Intercellular roles and location: intracellular, transmembrane